eptA, lipid A phosphoethanolamine transferase (Escherichia coli K-12)

Lipid-related gene in the LIPID MAPS Proteome Database (LMP007677). Gene ID 948629. UniProt P30845.

Synonyms: ECK4107; JW5730; pagB; pmrC; yjdB
Summary: EptA co-localizes with ZipA. [More information is available at EcoGene: EG11613]. The YjdB protein can be found in the membrane in a complex with ZipA and an unidentified 24 kDa protein . [More information is available at EcoCyc: EG11613].
Function: Catalyzes the addition of a phosphoethanolamine moiety to the lipid A. The phosphoethanolamine modification is required for resistance to polymyxin (By similarity). {ECO:0000250}.
Induction: The eptA-basRS operon is positively autoregulated by BasR under high iron or aluminum concentration conditions. {ECO:0000250}.
Similarity: Belongs to the phosphoethanolamine transferase family. EptA subfamily. {ECO:0000305}.
Subcellular Location: Cell inner membrane {ECO:0000269 PubMed:16079137}; Multi-pass membrane protein {ECO:0000269 PubMed:16079137}.
Subunit: Has been isolated as a 91 kDa complex containing ZipA- EptA and an unidentified 24 kDa protein. {ECO:0000269 PubMed:16079137}.
GO function: phosphotransferase activity, phosphate group as acceptor (TAS); sulfuric ester hydrolase activity (IEA)
GO process: lipid A biosynthetic process (IEA); lipopolysaccharide biosynthetic process (TAS); response to antibiotic (IEA)
GO component: integral component of membrane (IEA); plasma membrane (IEA)
Domains: Alkaline phosphatase-like, alpha/beta/alpha; Alkaline-phosphatase-like, core domain; DUF1705; Sulfatase